Relations of Homo sapiens MGA in Comparative Toxicogenomics Database, through Pathway Commons
Gene-to-gene relations here were derived automatically, often by joining two papers through a shared chemical. They need not mean that one gene acts on the other.

MGA has its expression controlled by PPARA [PMID 19710929].
MGA has its state changed by OGA.
MGA is affected by 17beta-estradiol [PMID 31614463]; Arsenic [PMID 25304211]; CGP 52608 [PMID 28238834]; FR900359 [PMID 37730182]; Lactic Acid [PMID 30851411]; Vincristine [PMID 23649840]; all-trans-retinoic acid [PMID 16054129, 33167477]; aristolochic acid A [PMID 33212167]; benzo[a]pyrene [PMID 27901495]; benzo[a]pyrene diol epoxide I [PMID 19150397, 20018196, 26238291]; bis(2-ethylhexyl) phthalate [PMID 31163220]; bisphenol A [PMID 20678512, 31601247, 32145629, 34947998, 36232920]; butanal [PMID 26079696]; caffeine [PMID 35688186]; coumarin [PMID 35688186]; coumestrol [PMID 19167446]; dicrotophos [PMID 28302478]; doxorubicin [PMID 29803840]; enzyme inhibitor [PMID 23301498]; pentanal [PMID 26079696]; pirinixic acid [PMID 19710929]; quercetin [PMID 21632981]; sodium arsenite [PMID 28589171]; valproic acid [PMID 23179753, 25979313, 29427782].
MGA is in a complex with RORA.